Toluate
KEGG compound C01454
Also called: p-Toluate; p-Toluic acid; 4-Methylbenzoic acid; Toluenecarboxylic acid; Crithminic acid

[Properties]
* Formula: C8H8O2
* Exact mass: 136.0524
* Mol weight: 136.15

[Reactions]
* p-Tolualdehyde + NADP+ + H2O <=> Toluate + NADPH + H+ (R05289, EC 1.2.1.28, 1.2.1.7)
* Toluate + Oxygen + NADH + H+ <=> cis-1,2-Dihydroxy-4-methylcyclohexa-3,5-diene-1-carboxylate + NAD+ (R05290, EC 1.14.12.-)
* Toluate + Oxygen + NADPH + H+ <=> cis-1,2-Dihydroxy-4-methylcyclohexa-3,5-diene-1-carboxylate + NADP+ (R05291, EC 1.14.12.-)

[Pathways]
* Xylene degradation (map00622)
* Metabolic pathways (map01100)
* Microbial metabolism in diverse environments (map01120)
* Degradation of aromatic compounds (map01220)

[Modules]
* Xylene degradation, xylene => methylbenzoate (M00537)
* Benzoate degradation, benzoate => catechol / methylbenzoate => methylcatechol (M00551)

[Cross-references]
* CAS: 99-94-5
* PubChem: 4631
* ChEBI: 28856 36635
* PDB-CCD: 4MA[PDBj]
* J-GLOBAL: J5.162D
